N-Oxide Electron Transfer (SMP0001903, PW001889)

Organism: Escherichia coli
Category: Metabolite Pathway / Metabolic

Summary:
The pathway can start in various spots. First step in this case starts with NADH interacting with a menaquinone oxidoreductase resulting in the release of a NADH and a hydrogen Ion, at the same time in the inner membrane a menaquinone interacts with 2 electrons and 2 hydrogen ions thus releasing a menaquinol. This allows for 4 hydrogen ions to be transferred from the cytosol to the periplasmic space. The menaquinol then interacts with a trimethylamine N-oxide reductase resulting in the release of 2 hydrogen ion and 2 electrons. At the same time trimethylamine N-oxide and 3 hydrogen ions interact with the enzyme trimethylamine N-oxide reductase resulting in the release of a trimethylamine and a water molecule, this reaction happening in the periplasmic space. The second set of reactions starts with a hydrogen interacting with a menaquinone oxidoreductase resulting in the release of two electrons being released into the inner membrane which then react with with 2 hydrogen ion and a menaquinone to produce a menaquinol. This menaquinol then reacts with a trimethylamine N-oxide reductase following the same steps as mentioned before. The third set of reactions starts with with formate interacting with a formate dehydrogenase-O resulting in a release of carbon dioxide and a hydrogen ion, this releases 2 electrons that interact with a menaquinone and two hydrogen ions. This releases a menaquinol which then reacts with a trimethylamine N-oxide reductase following the same steps as mentioned before

Reactions and transport:
1. NADH [Cytosol] + 4 Hydrogen Ion [Cytosol] + 2 Hydrogen Ion [Cytosol] + menaquinone-8 [Inner Membrane] => NAD [Cytosol] + Hydrogen Ion [Cytosol] + Menaquinol 8 [Inner Membrane] + Electron [Cytosol] + 4 Hydrogen Ion [Cytosol]; catalysed by NADH:quinone oxidoreductase I (nuoA, nuoF, nuoL, nuoE, nuoN, nuoK, nuoI, nuoM, nuoG, nuoC, nuoB, nuoH, nuoJ) in Inner Membrane; EC 1.6.99.5
2. Trimethylamine N-oxide [Periplasmic Space] + 3 Hydrogen Ion [Periplasmic Space] + Menaquinol 8 [Inner Membrane] + 2 Electron [Inner Membrane] => Trimethylamine [Periplasmic Space] + Water [Periplasmic Space] + 2 Hydrogen Ion [Periplasmic Space] + menaquinone-8 [Inner Membrane]; catalysed by trimethylamine N-oxide reductase TorCA (torA, torC) in Inner Membrane
3. Hydrogen Ion [Periplasmic Space] + Electron [Inner Membrane] + 2 Hydrogen Ion [Cytosol] + menaquinone-8 [Inner Membrane] => Menaquinol 8 [Inner Membrane] + Hydrogen Ion [Periplasmic Space]; catalysed by hydrogenase 1, oxygen tolerant hydrogenase (hyaB, hyaC, hyaA) in Inner Membrane; EC 1.12.99.6
4. Formic acid [Periplasmic Space] + menaquinone-8 [Inner Membrane] + Electron [Inner Membrane] + Hydrogen Ion [Cytosol] => Carbon dioxide [Periplasmic Space] + Hydrogen Ion [Periplasmic Space] + Menaquinol 8 [Inner Membrane]; catalysed by formate dehydrogenase-O (fdoI, fdoG, fdoH) in Inner Membrane; EC 1.2.1.2

Proteins:
Hydrogenase-1 small chain (hyaA, P69739); Hydrogenase-1 large chain (hyaB, P0ACD8); Probable Ni/Fe-hydrogenase 1 B-type cytochrome subunit (hyaC, P0AAM1); NADH-quinone oxidoreductase subunit F (nuoF, P31979); Formate dehydrogenase-O major subunit (fdoG, P32176); Formate dehydrogenase, cytochrome b556(fdo) subunit (fdoI, P0AEL0); NADH-quinone oxidoreductase subunit B (nuoB, P0AFC7); NADH-quinone oxidoreductase subunit A (nuoA, P0AFC3); NADH-quinone oxidoreductase subunit K (nuoK, P0AFE4); NADH-quinone oxidoreductase subunit L (nuoL, P33607); NADH-quinone oxidoreductase subunit J (nuoJ, P0AFE0); NADH-quinone oxidoreductase subunit G (nuoG, P33602); NADH-quinone oxidoreductase subunit C/D (nuoC, P33599); NADH-quinone oxidoreductase subunit I (nuoI, P0AFD6); NADH-quinone oxidoreductase subunit H (nuoH, P0AFD4); NADH-quinone oxidoreductase subunit E (nuoE, P0AFD1); Formate dehydrogenase-O iron-sulfur subunit (fdoH, P0AAJ5); NADH-quinone oxidoreductase subunit N (nuoN, P0AFF0); NADH-quinone oxidoreductase subunit M (nuoM, P0AFE8); Cytochrome c-type protein torC (torC, P33226); Trimethylamine-N-oxide reductase 1 (torA, P33225)

Metabolites:
Carbon dioxide; Electron; Formic acid; Hydrogen Ion; Menaquinol 8; NAD; NADH; Trimethylamine; Trimethylamine N-oxide; Water; menaquinone-8

References:
PMID 8522521, PMID 9274019, PMID 17850256, PMID 3904597, PMID 2168848, PMID 7000002, PMID 11004177, PMID 11884747, PMID 16221580, PMID 393699, PMID 7031034, PMID 12923080, PMID 2204318, PMID 1444716, PMID 6249272, PMID 11506918, PMID 3905769, PMID 18930017, PMID 9230919, PMID 23260654, PMID 24715724, PMID 363703, PMID 8892824